Biosynthesis of carquinostatin A, carquinostatin B in Streptomyces exfoliatus

Organism: Streptomyces exfoliatus (NCBI taxon 1905)
Biosynthetic class: other ('Alkaloid')
Locus: LC406090.1, positions 1-7849. Evidence linking the locus to the compound: Enzymatic assays
Annotation: completeness unknown, quality questionable.

Compounds
- carquinostatin A: SMILES CC1=C(C2=C(C3=C(N2)C=CC(=C3)CC=C(C)C)C(=O)C1=O)C[C@@H](C)O; database ids npatlas:NPA001264
- carquinostatin B: SMILES CC1=C(C2=C(C3=C(N2)C=CC(=C3)CC=C(C)C)C(=O)C1=O)[C@@H]([C@@H](C)O)O; database ids npatlas:NPA019459

Genes, in cluster order
- cqsB1 (BBF24923.1): beta-ketoacyl-ACP synthase. predicted role: biosynthetic, additional; domains fabH
- cqsB2 (BBF24924.1): hypothetical protein
- cqsB3 (BBF24925.1): thiamine pyrophosphate-binding protein. predicted role: biosynthetic, additional; domains TPP_enzyme_N, TPP_enzyme_C
- cqsB4 (BBF24926.1): phytoene synthase. predicted role: biosynthetic; domains phytoene_synt
- cqsB5 (BBF24927.1): beta-ketoacyl-ACP synthase III. predicted role: biosynthetic, additional; domains fabH
- cqsB6 (BBF24928.1): acyl carrier protein. predicted role: biosynthetic, additional; domain order PP-binding
- cqsB7 (BBF24929.1): aminotransferase. predicted role: biosynthetic, additional; domain order Aminotran_1_2
- cqsB8 (BBF24930.1): isopentenyl-diphosphate Delta-isomerase

References: PMID 31350791